Possible Homo sapiens genes, matched automatically to the figure's text: COIL, MTCO2P12, PIK3CA, PIK3CB, PIK3CD, PIK3CG, PIK3R3, PIK3R4, PIK3R5, PIK3R6, PIK3R1, PIK3R2, PTK2, PLA2G4A, KAT5, TCOF1

Caption: A The influence of capsules on bacterial adherence. (a) Capsules promote or inhibits the formation of bacterial biofilm. (b) The addition of exogenous CPS changes the physical properties of the surface of non-biological materials, make them carry high negative charge and inhibit the adhesion of bacteria. B Interfering with host immune responses. (a) S. pneumoniae masks body surface antigens through capsule to avoid phagocytosis by macrophages. (b) F.tularensis inhibits the metabolic transformation of phagocytes through the synthesis of capsules, and finally inhibits the secretion of cytokines. C Assisting bacterial BBB penetration. Bacteria break through the blood-brain barrier by stimulating actin cytoskeleton rearrangement and various signal transduction pathways, including phosphatidylinositol-3-kinase (PI3K) and cytoplasmic phospholipase A2 (cPLA2). But at present, the effect on capsules is only phenotypic. D The impact of capsules on antibiotic resistance. (a) A. baumanii regulates the expression of K locus gene through the BfmRS TCS, which further promotes the synthesis of CPS and resists the killing of antibiotics, but the mechanism of CPS is still unknown. (b) Exogenous CPS adsorbs antimicrobial peptides (AMPs) and polymyxin, thus promoting the survival of bacteria. (c) The CPS located on the surface of bacteria adhere to polymyxin, which promotes the cleavage of polymyxin to the bacterial cell wall and finally promotes the death of bacteria. Positive regulation is indicated by red arrow, and negative regulation by blue arrow
Paper: Bacterial capsules: Occurrence, mechanism, and function. Shuji Gao, et al. NPJ Biofilms Microbiomes. 2024;10(NA). PMC10937973, F3
Pathway figure: Functions of capsule in the process of pathogenic bacterial infection
